# pentalenolactone synthase
EC 1.14.19.8
Class: Oxidoreductases > Acting on paired donors, with incorporation or reduction of molecular oxygen > With oxidation of a pair of donors resulting in the reduction of O2 to two molecules of water
Systematic name: pentalenolactone-reduced-ferredoxin:oxygen oxidoreductase (pentalenolactone-forming)
Also called: penM (gene name); pntM (gene name)

Reaction
- pentalenolactone F + O2 + 2 reduced ferredoxin + 2 H+ = pentalenolactone + 2 oxidized ferredoxin + 2 H2O

Reactions in KEGG
- Pentalenolactone F + Oxygen + 2 Reduced ferredoxin + 2 H+ <=> Pentalenolactone + 2 Oxidized ferredoxin + 2 H2O (R10162)

Substrates
- pentalenolactone F; O2; reduced ferredoxin; H+

Products
- pentalenolactone; oxidized ferredoxin; H2O

Pathways
- Biosynthesis of various antibiotics (map00998)
- Metabolic pathways (map01100)
- Biosynthesis of secondary metabolites (map01110)

Comment
- A heme-thiolate protein (P-450). Isolated from the bacteria Streptomyces exfoliatus and Streptomyces arenae.

Orthologs
- pentalenolactone synthase (penM, pntM, K17476)

History
- EC 1.14.19.8 created 2012 as EC 1.3.7.10, transferred 2013 to EC 1.14.19.8

References
- Zhu D et al. Genome mining in streptomyces. Discovery of an unprecedented P450-catalyzed oxidative rearrangement that is the final step in the biosynthesis of pentalenolactone. J Am Chem Soc 133:2128-31 (2011) PMID:21284395
